MNXR195702: 3-oxoadipate:NADP+ oxidoreductase

Reaction: Maleylacetate (MNXM1363850) + H(+) (MNXM1) + NADPH (MNXM738702) = NADP(+) (MNXM5) + 3-oxoadipate (MNXM716)
Mass and charge balanced.
Compounds:
- Maleylacetate (MNXM1363850; seedM:cpd01498), C6H4O5, charge -2, SMILES O=C([O-])/C=C\C(=O)CC(=O)[O-]
- H(+) (MNXM1; mnx:PROTON), H, charge 1, SMILES [H+]
- NADPH (MNXM738702; chebi:57783), C21H26N7O17P3, charge -4, SMILES NC(=O)C1=CN([C@@H]2O[C@H](COP(=O)([O-])OP(=O)([O-])OC[C@H]3O[C@@H](N4C=NC5=C4N=CN=C5N)[C@H](OP(=O)([O-])[O-])[C@@H]3O)[C@@H](O)[C@H]2O)C=CC1
- NADP(+) (MNXM5; chebi:58349), C21H25N7O17P3, charge -3, SMILES NC(=O)C1=CC=C[N+]([C@@H]2O[C@H](COP(=O)([O-])OP(=O)([O-])OC[C@H]3O[C@@H](N4C=NC5=C4N=CN=C5N)[C@H](OP(=O)([O-])[O-])[C@@H]3O)[C@@H](O)[C@H]2O)=C1
- 3-oxoadipate (MNXM716; chebi:15775), C6H6O5, charge -2, SMILES O=C([O-])CCC(=O)CC(=O)[O-]
EC numbers: 1.3.1.32 (maleylacetate reductase)

The same reaction in each source database:
- ModelSEED rxn02142 (3-oxoadipate:NADP+ oxidoreductase; 3-oxoadipate:NAD(P)+ oxidoreductase; R02989; maleolylacetate reductase; maleylacetate reductase): NADP + 3-Oxoadipate = NADPH + H+ + Maleylacetate
